Organism: Bacillus subtilis subsp. subtilis str. 168
Source: Abasy Atlas
Method: natural decomposition of the regulatory network into locally independent modules

Genes:
- cycB: cyclodextrin-binding protein
- ganA: arabinogalactan type I oligomer exo-hydrolase
- ganB: arabinogalactan endo-1,4-beta-galactosidase
- ganP: arabinogalactan oligomer transport system permease protein GanP
- ganQ: arabinogalactan oligomer transport system permease protein GanQ
- ganR: HTH-type transcriptional regulator GanR

Regulatory module: Module M124: carbohydrate transport
Enriched processes: carbohydrate transport (GO:0008643, q = 3.9e-03)
